Organism: Homo sapiens

Regulation collected from pathway and interaction resources:
Signalling regulators without a cited paper, each activates [this gene product]: L1CAM [KEGG]
Binding partners, no direction known: RNF41 [HINT, HuRI, IntAct; PMID 27803151, 33961781, 32296183]; RPS27 [HPRD, Lit-BM-17, SPIKE; PMID 16169070, 21900206]

Intercellular roles and location: intracellular

Target: ENOPH1
Identifier: Q9UHY7
Protein name: Enolase-phosphatase E1